Type: chemical
Organism: Homo sapiens

Targets:
[this chemical] up-regulates the activity of ADRA1A by chemical activation. PMID 7651358
[this chemical] up-regulates the activity of ADRA1B by chemical activation. PMID 7651358
[this chemical] up-regulates the activity of ADRA1D by chemical activation. PMID 7651358

Regulator: methoxamine
Identifier: CHEBI:6839